Depurinated-DNA (cpd26946) in ModelSEED biochemistry

formula C10H15O15P3R3, charge -3; SMILES *OP(=O)([O-])OC[C@H]1O[C@@H](O)C[C@@H]1OP(=O)([O-])OC[C@H]1O[C@@H](*)C[C@@H]1OP(=O)([O-])O*

MetaCyc Depurinated-DNA

Consumed in:
- dATP + Depurinated-DNA <=> Deoxyribose triphosphate + DNA-N (rxn19446, EC 2.6.99.1)
- dGTP + Depurinated-DNA <=> Deoxyribose triphosphate + DNA-N (rxn24517, EC 2.6.99.1)